Enzyme class EC 1.3.3.-: Oxidoreductases > Acting on the CH-CH group of donors > With oxygen as acceptor

Members:

- EC 1.3.3.1: Transferred entry: 1.3.98.1 (dihydroorotate oxidase (fumarate))
- EC 1.3.3.2: Transferred entry: 1.14.19.20 (Delta(7)-sterol 5(6)-desaturase)
- EC 1.3.3.3: coproporphyrinogen oxidase. coproporphyrinogen III + O2 + 2 H(+) = protoporphyrinogen IX + 2 CO2 + 2 H2O
- EC 1.3.3.4: protoporphyrinogen oxidase. protoporphyrinogen IX + 3 O2 = protoporphyrin IX + 3 H2O2
- EC 1.3.3.5: bilirubin oxidase. 2 (4Z,15Z)-bilirubin IXalpha + O2 = 2 biliverdin IXalpha + 2 H2O
- EC 1.3.3.6: acyl-CoA oxidase. a 2,3-saturated acyl-CoA + O2 = a (2E)-enoyl-CoA + H2O2
- EC 1.3.3.7: dihydrouracil oxidase. 5,6-dihydrouracil + O2 = uracil + H2O2
- EC 1.3.3.8: tetrahydroberberine oxidase. (S)-canadine + 2 O2 + H(+) = berberine + 2 H2O2
- EC 1.3.3.9: Transferred entry: 1.14.19.62 (secologanin synthase)
- EC 1.3.3.10: tryptophan alpha,beta-oxidase. L-tryptophan + O2 = alpha,beta-didehydrotryptophan + H2O2
- EC 1.3.3.11: pyrroloquinoline-quinone synthase. 6-(2-amino-2-carboxyethyl)-7,8-dioxo-1,2,3,4,7,8-hexahydroquinoline-2,4-dicarboxylate + 3 O2 = pyrroloquinoline quinone + 2 H2O2 + 2 H2O + H(+)
- EC 1.3.3.12: L-galactonolactone oxidase. L-galactono-1,4-lactone + O2 = L-ascorbate + H2O2 + H(+)
- EC 1.3.3.13: albonoursin synthase. cyclo(L-phenylalanyl-L-leucyl) + 2 O2 = albonoursin + 2 H2O2
- EC 1.3.3.14: aclacinomycin-A oxidase. aclacinomycin A + O2 = aclacinomycin Y + H2O2
- EC 1.3.3.15: coproporphyrinogen III oxidase (coproporphyrin-forming). coproporphyrinogen III + 3 O2 = coproporphyrin III + 3 H2O2
- EC 1.3.3.16: oxazoline dehydrogenase. (1) (1S,4R)-2-(C-substituted-aminomethyl)-4-acyl-2-thiazoline-[protein] + O2 = (S)-2-(C-substituted-aminomethyl)-4-acyl-1,3-thiazole-[protein] + H2O2. (2) (S,S)-2-(C-substituted-aminomethyl)-4-acyl-2-oxazoline-[protein] + O2 = (S)-2-(C-substituted-aminomethyl)-4-acyl-1,3-oxazole-[protein] + H2O2. (3) (S,S)-2-(C-substituted-aminomethyl)-4-acyl-5-methyl-2-oxazoline-[protein] + O2 = (S)-2-(C-substituted-aminomethyl)-4-acyl-5-methyl-1,3-oxazole-[protein] + H2O2
- EC 1.3.3.17: benzylmalonyl-CoA dehydrogenase. benzylmalonyl-CoA + O2 + H(+) = (E)-cinnamoyl-CoA + H2O2 + CO2
- EC 1.3.3.18: 5-bromoskatole synthase. 5-bromo-L-tryptophan + O2 = 5-bromoskatole + cyanide + CO2 + H2O2
